Organism: Prochlorococcus marinus (strain NATL2A)

Sub-pathway: AMP from ADP
Step 1 of 1: Adenylate kinase, gene adk (PMN2A_1110), UniProt Q46IS8, EC 2.7.4.3
  AMP + ATP = 2 ADP [RHEA:12973]
  Location: Cytoplasm
  Function: Catalyzes the reversible transfer of the terminal phosphate group between ATP and AMP. Plays an important role in cellular energy homeostasis and in adenine nucleotide metabolism.
  Evidence for the pathway: by sequence model

Sub-pathway: AMP from adenine
Step 1 of 1: Adenine phosphoribosyltransferase, gene apt (PMN2A_0375), UniProt Q46KW1, EC 2.4.2.7
  AMP + diphosphate = 5-phospho-alpha-D-ribose 1-diphosphate + adenine [RHEA:16609]
  Location: Cytoplasm
  Function: Catalyzes a salvage reaction resulting in the formation of AMP, that is energically less costly than de novo synthesis.
  Evidence for the pathway: by sequence model

Pathway: AMP biosynthesis via salvage pathway (purine metabolism) in Prochlorococcus marinus (strain NATL2A).
